Relations of Homo sapiens CDC25B in PhosphoSitePlus, through Pathway Commons

CDC25B has its phosphorylation controlled by AURKA [PMID 15128871, 16082213, 16861915, 21640712, 22424773, 22451695 and 8 more]; BRSK1 [PMID 11333986, 15150265, 16861915, 19276368, 20363803, 21406692 and 14 more]; CDK1 [PMID 12107172, 12766774, 20801879, 21640712, 21712546, 23749302]; CHEK1 [PMID 17003105, 21558810, 21712546, 23186163, 23749302, 23840880 and 2 more]; CSNK2A1 [PMID 12527891]; MAPK11 [PMID 11333986, 15629715, 16861915, 19690332, 21558810, 21712546 and 10 more]; MAPK8 [PMID 19638579, 21807946]; MAPKAPK2 [PMID 11333986, 12400006, 15128871, 15150265, 15629715, 15908796 and 28 more]; MELK [PMID 11333986, 12400006, 15629715, 15908796, 16861915, 17548358 and 10 more]; PLK1 [PMID 11333986, 15128871, 15150265, 16082213, 16861915, 19276368 and 20 more]; RPS6KA1 [PMID 15128871, 16082213, 16861915, 21640712, 21983960, 22424773 and 9 more].